Schematic presentation of cellular effects and molecular signaling pathways initiated by TUDCA in cholestatic hepatocytes
Tauroursodeoxycholate—Bile Acid with Chaperoning Activity: Molecular and Cellular Effects and Therapeutic Perspectives. Magdalena Kusaczuk. Cells. 2019 Dec;8(12):1471. PMC6952947, Figure 3

Schematic presentation of cellular effects and molecular signaling pathways initiated by TUDCA in cholestatic hepatocytes. Hepatoprotective effects are attributable to the TUDCA-mediated activation of two main signaling pathways: Ca2+-dependent signaling pathway and α5β1 integrin-dependent signaling pathway. Stimulation with TUDCA increases the insertion of key canalicular bile acid transporters resulting in anti-cholestetic and choleretic effect. Mrp2—multidrug resistance-associated protein 2; ABCB11—bile salt export pump; cPKCα—protein kinase C; PKA—protein kinase A; FAK—focal adhesion kinase; SRC—steroid receptor co-activator; p38MAPK—mitogen-activated protein kinase; PI3K–phosphoinositide-3-kinase; ERK1/2—extracellular signal-regulated kinase.
